Inward rectifying potassium channel (IKP) (Potassium channel subfamily K member 1, KCNK1, UniProt O00180)

Organism: Homo sapiens

Transport:
Potassium: Cardiomyocyte, Cytosol => Extracellular Space; transporter in Cardiomyocyte, Cell Membrane

Function:
Weakly inward rectifying potassium channel